EC 2.5.1.31: ditrans,polycis-undecaprenyl-diphosphate synthase [(2E,6E)-farnesyl-diphosphate specific] (BRENDA) (part 7 of 7)
Reaction: (2E,6E)-farnesyl diphosphate + 8 isopentenyl diphosphate = 8 diphosphate + ditrans,octacis-undecaprenyl diphosphate

Protein in Micrococcus luteus B-P 26: B-P 26 [Koyama 1988, Fujikura 2008]; uppS (O82827) (B-P 26) [Fujikura 2000, Shimizu 1998, Kharel 2001, Fujihashi 1999]; uppS (O82827) (B-P 26; uppS (O82827): B-P 26) [Fujihashi 2001, Fujikura 2003]; uppS (O82827) (uppS (O82827): B-P 26) [Khare 2003]; uppS (O82827) [Takahashi 2006, Kharel 2006]; gene uppS [Teng 2012]
Natural substrates and products in Micrococcus luteus B-P 26: (2E,6E)-farnesyl diphosphate + 8 isopentenyl diphosphate -> 8 diphosphate + ditrans,octacis-undecaprenyl diphosphate (catalyzes the cis-prenyl chain elongation onto trans,trans-farnesyl diphosphate (FPP) to produce undecaprenyl diphosphate (UPP). The product undecaprenyl diphosphate is indispensable for the biosynthesis of bacterial cell walls) [Fujihashi 2001]; the product undecaprenyl diphosphate is indispensable for the biosynthesis of bacterial cell walls [Fujihashi 2001]; catalyzes the sequential cis-condensation of isopentenyl diphosphate onto (2E,6E)-farnesyl diphosphate [Fujikura 2003]; (2E,6E)-farnesyl diphosphate + 8 isopentenyl diphosphate -> 8 diphosphate + ditrans,octacis-undecaprenyl diphosphate (catalyzes the sequential condensation of eight molecules of isopentenyl diphosphate (IPP) in the cis-configuration into farnesyl diphosphate (FPP) to produce undecaprenyl diphosphate (UPP), which is indispensable for the biosynthesis of the bacterial cell wall) [Khare 2003]; farnesyl diphosphate + isopentenyl diphosphate -> diphosphate + di-trans-poly-cis-undecaprenyl diphosphate (sequential condensation of 8 molecules of isopentenyl diphosphate in the cis-configuration into farnesyl diphosphate to produce undecaprenyl diphosphate, indispensable for the biosynthesis of bacterial cell wall) [Khare 2003]; (2E,6E)-farnesyl diphosphate + 8 isopentenyl diphosphate -> 8 diphosphate + ditrans,octacis-undecaprenyl diphosphate [Teng 2012]
Substrates and products in Micrococcus luteus B-P 26: (2E,6E)-farnesyl diphosphate + 8 isopentenyl diphosphate -> 8 diphosphate + ditrans,octacis-undecaprenyl diphosphate [Koyama 1988, Fujikura 2000, Shimizu 1998, Fujihashi 2001, Kharel 2001, Fujikura 2003, Khare 2003, Fujikura 2008]; isopentenyl diphosphate + farnesyl diphosphate -> C55-polyprenyl diphosphate + C50-polyprenyl diphosphate + diphosphate [Koyama 1988, Fujikura 2000, Shimizu 1998, Takahashi 2006, Kharel 2006]; (2Z,6E,10E)-geranylgeranyl diphosphate + isopentenyl diphosphate -> ? [Fujikura 2000, Kharel 2001, Fujikura 2003, Fujikura 2008]; isopentenyl diphosphate + geranylgeranyl diphosphate -> C55-polyprenyl diphosphate + C50-polyprenyl diphosphate + diphosphate [Fujikura 2000, Takahashi 2006]; isopentenyl diphosphate + farnesyl diphosphate -> C55-polyprenyl diphosphate + C50-polyprenyl diphosphate + diphosphate (trans,trans-farnesyl diphosphate) [Fujihashi 2001]; isopentenyl diphosphate + farnesyl diphosphate -> C55-polyprenyl diphosphate + C50-polyprenyl diphosphate + diphosphate ((Z,E,E)-farnesyl diphosphate; product: E193Q, R197S, E201Q, R203S, D221A, and D226A show product distribution pattern similar to that of the wild-type enzyme, which produces C55 prenyl diphosphate as its major product as well as minor amounts of some intermediates having shorter prenyl chains and C60 product. The major products of the mutant enzymes S74A and E216Q contain C35 and C50 prenyl chain length. Mutant enzyme F73A produces a mixture of C30 and C35 products) [Kharel 2001]; isopentenyl diphosphate + geranylgeranyl diphosphate -> C55-polyprenyl diphosphate + C50-polyprenyl diphosphate + diphosphate ((Z,E,E)-geranylgeranyl diphosphate) [Kharel 2001, Fujikura 2003]; (2E,6E,10E)-geranylgeranyl diphosphate + isopentenyl diphosphate -> ? [Fujikura 2003]; isopentenyl diphosphate + farnesyl diphosphate -> C55-polyprenyl diphosphate + C50-polyprenyl diphosphate + diphosphate ((E,E)-farnesyl diphosphate) [Fujikura 2003]; di-trans-poly-cis-decaprenyl diphosphate + isopentenyl diphosphate -> diphosphate + di-trans-poly-cis-undecaprenyl diphosphate (di-trans-poly-cis-decaprenyl diphosphate is farnesyl diphosphate, isopentenyl diphosphate binding mode determination) [Khare 2003]; artificial substrate analogs, 3-desmethyl farnesyl diphosphate and 3-desmethyl Z-geranylgeranyl diphosphate are not used as substrates. The methyl group at the 3-position of the allylic substrate is important in the undecaprenyl diphosphate synthase reaction. The binding sites for the natural substrate farnesyl diphosphate and those for the intermediate allylic diphosphate, which contains the cis-prenyl unit, are different during the cis-prenyl chain elongation reaction [Fujikura 2008]
Substrates and products in Micrococcus luteus B-P 26: artificial substrate analogs, 3-desmethyl farnesyl diphosphate and 3-desmethyl (2Z,6E,10E)-geranylgeranyl diphosphate are not used as substrates. The methyl group at the 3-position of the allylic substrate is important in the undecaprenyl diphosphate synthase reaction. The binding sites for the natural substrate farnesyl diphosphate and those for the intermediate allylic diphosphate, which contains the cis-prenyl unit, are different during the cis-prenyl chain elongation reaction [Fujikura 2008]

Protein in Bacteroides fragilis: uppS (Q5LI17) [Dodbele 2014]
Natural substrates and products in Bacteroides fragilis: (2E,6E)-farnesyl diphosphate + 8 isopentenyl diphosphate -> 8 diphosphate + ditrans,octacis-undecaprenyl diphosphate [Dodbele 2014]
Substrates and products in Bacteroides fragilis: 2-amideanilinogeranyl diphosphate + isopentenyl diphosphate -> ? (lower activity, the fluorescent substrate analogue undergoes a 1.2fold increase in fluorescence upon isoprenoid chain elongation, and this increase in fluorescence can be utilized to monitor the activity and inhibition of UPPS in 96-well plate assays; product: ESI-MS analysis suggests that these major product peaks correspond to six to nine Z-configuration isoprenes incorporated by the UPPS protein) [Dodbele 2014]; 2-nitrileanilinogeranyl diphosphate + 9 isopentenyl diphosphate -> 9 diphosphate + 2-nitrileanilinobactoprenyl diphosphate (the fluorescent substrate analogue undergoes a 2.5fold increase in fluorescence upon isoprenoid chain elongation, and this increase in fluorescence can be utilized to monitor the activity and inhibition of UPPS in 96-well plate assays) [Dodbele 2014]; development of assay methods for UPPS, the difference in substrate utilization between forms of UPPS from different species has major implications for UPPS inhibitor development, assay construction, and the development of polysaccharide biosynthesis probes. 2-Nitrileanilinogeranyl diphosphate (2CNA-GPP) is a general and effective continuous probe for UPPS activity [Dodbele 2014]
Metals and ions in Bacteroides fragilis: Mg2+ (required) [Dodbele 2014]
Inhibitors (-) in Bacteroides fragilis: 2-propanol [Dodbele 2014]; diphosphate (product inhibition) [Dodbele 2014]
IC50 in Bacteroides fragilis: 1 mM for diphosphate (pH 8.3, 37°C) [Dodbele 2014]; 7.4 mM for diphosphate (pH 8.3, 37°C, in presence of 2-nitrileanilinogeranyl diphosphate) [Dodbele 2014]
Function in Bacteroides fragilis: physiological function (bactoprenyl diphosphate (BPP), a two-E eight-Z configuration C55 isoprenoid, serves as a critical anchor for the biosynthesis of complex glycans central to bacterial survival and pathogenesis. BPP is formed by the polymerase undecaprenyl diphosphate synthase (UppS), which catalyzes the elongation of a single farnesyl diphosphate (FPP) with eight Z-configuration isoprene units from eight isopentenyl diphosphates) [Dodbele 2014]
Subunits in Bacteroides fragilis: homodimer [Dodbele 2014]
pH optimum in Bacteroides fragilis: 8.3 (assay at) [Dodbele 2014]
Temperature optimum in Bacteroides fragilis: 37 °C (assay at) [Dodbele 2014]
Cloning in Bacteroides fragilis: gene upps, recombinant expression of His-tagged enzyme in Escherichia coli strain C41 [Dodbele 2014]
Purification in Bacteroides fragilis: recombinant His-tagged enzyme from Escherichia coli strain C41 by nickel affinity chromatography, dialysis, and gel filtration [Dodbele 2014]
Names used in Bacteroides fragilis: undecaprenyl pyrophosphate synthase [Dodbele 2014]; UPPs [Dodbele 2014]

Protein in Vibrio vulnificus: A0A087IPJ7 [Dodbele 2014]
Natural substrates and products in Vibrio vulnificus: (2E,6E)-farnesyl diphosphate + 8 isopentenyl diphosphate -> 8 diphosphate + ditrans,octacis-undecaprenyl diphosphate [Dodbele 2014]
Substrates and products in Vibrio vulnificus: 2-nitrileanilinogeranyl diphosphate + 9 isopentenyl diphosphate -> 9 diphosphate + 2-nitrileanilinobactoprenyl diphosphate (the fluorescent substrate analogue undergoes a 2.5fold increase in fluorescence upon isoprenoid chain elongation, and this increase in fluorescence can be utilized to monitor the activity and inhibition of UPPS in 96-well plate assays) [Dodbele 2014]; development of assay methods for UPPS, the difference in substrate utilization between forms of UPPS from different species has major implications for UPPS inhibitor development, assay construction, and the development of polysaccharide biosynthesis probes. 2-Nitrileanilinogeranyl diphosphate (2CNA-GPP) is a general and effective continuous probe for UPPS activity. No activity with 2-amideanilinogeranyl diphosphate due to competition with diphosphate [Dodbele 2014]
Metals and ions in Vibrio vulnificus: Mg2+ (required) [Dodbele 2014]
Inhibitors (-) in Vibrio vulnificus: 2-propanol [Dodbele 2014]
Function in Vibrio vulnificus: physiological function (bactoprenyl diphosphate (BPP), a two-E eight-Z configuration C55 isoprenoid, serves as a critical anchor for the biosynthesis of complex glycans central to bacterial survival and pathogenesis. BPP is formed by the polymerase undecaprenyl diphosphate synthase (UppS), which catalyzes the elongation of a single farnesyl diphosphate (FPP) with eight Z-configuration isoprene units from eight isopentenyl diphosphates) [Dodbele 2014]
Subunits in Vibrio vulnificus: homodimer [Dodbele 2014]
pH optimum in Vibrio vulnificus: 8.3 (assay at) [Dodbele 2014]
Temperature optimum in Vibrio vulnificus: 37 °C (assay at) [Dodbele 2014]
Cloning in Vibrio vulnificus: gene upps, recombinant expression of His-tagged enzyme in Escherichia coli strain C41 [Dodbele 2014]
Purification in Vibrio vulnificus: recombinant His-tagged enzyme from Escherichia coli strain C41 by nickel affinity chromatography, dialysis, and gel filtration [Dodbele 2014]
Names used in Vibrio vulnificus: undecaprenyl pyrophosphate synthase [Dodbele 2014]; UPPs [Dodbele 2014]

Protein in Acinetobacter baumannii: A0A0D5YHU7 [Ko 2018]; uppS (V5VCK8) [Thorpe 2020]
Natural substrates and products in Acinetobacter baumannii: (2E,6E)-farnesyl diphosphate + 8 isopentenyl diphosphate -> 8 diphosphate + ditrans,octacis-undecaprenyl diphosphate [Ko 2018]
Subunits in Acinetobacter baumannii: dimer (each chain of the dimeric protein folds into a central alpha-sheet with several surrounding alpha-helices, including one at the C-terminus) [Ko 2018]
Crystal structure in Acinetobacter baumannii: sitting drop vapor diffusion method at 4°C [Ko 2018]; sitting drop vapour diffusion method. Cocktailed fragment screening by X-ray crystallography [Thorpe 2020]
Application in Acinetobacter baumannii: pharmacology (the enzyme is an antibacterial target) [Thorpe 2020]
Names used in Acinetobacter baumannii: UPP synthase [Ko 2018]; UPPs [Ko 2018]

Protein in Saccharomyces cerevisiae: studied in [Chang 2001]
Natural substrates and products in Saccharomyces cerevisiae: the synthesized long-chain dehydrodolichyl diphosphate serves as a precursor of glycosyl carrier in glycoprotein biosynthesis in eukaryotes [Chang 2001]
Substrates and products in Saccharomyces cerevisiae: isopentenyl diphosphate + farnesyl diphosphate -> C55-polyprenyl diphosphate + C50-polyprenyl diphosphate + diphosphate (product: the C55 polymer is the major product in presence of Triton X-100, without Triton C55-C75 polyprenyl diphosphates are generated) [Chang 2001]
KM in Saccharomyces cerevisiae: 0.027 mM for isopentenyl diphosphate [Chang 2001]
kcat in Saccharomyces cerevisiae: 0.0002 s-1 for isopentenyl diphosphate [Chang 2001]
Localisation in Saccharomyces cerevisiae: the recombinant enzyme expressed in Escherichia coli mostly exists in pellet in the absence of detergents, a low quantity of soluble enzyme is purified [Chang 2001]
Cloning in Saccharomyces cerevisiae: expression in Escherichia coli. Thioredoxin and His tag are utilized to increase the solubility of the recombinant protein and facilitate its purification using Ni-nitrilotriacetic acid column [Chang 2001]
Renaturation in Saccharomyces cerevisiae: the recombinant protein in the pellet is solubilized with 7 M urea and purified using nickel-nitrilotriacetic acid under denaturing conditions. The protein refolding is achieved via the stepwise dialysis to remove the denaturant in the presence of 6 mM beta-mercaptoethanol. Alternatively, on-column refolding is carried out in a single step to obtain the active protein in large quantities. beta-Mercaptoethanol and Triton are both required in this quick refolding process [Chang 2001]

Protein in Penicillium brasilianum: studied in [Inokoshi 2013]
Inhibitors (-) in Penicillium brasilianum: spirohexaline [Inokoshi 2013]; viridicatumtoxin [Inokoshi 2013]
IC50 in Penicillium brasilianum: 0.004 mM for viridicatumtoxin (pH and temperature not specified in the publication) [Inokoshi 2013]; 0.009 mM for spirohexaline (pH and temperature not specified in the publication) [Inokoshi 2013]
Function in Penicillium brasilianum: physiological function (undecaprenyl diphosphate is a key lipid involved in the biosynthesis of peptidoglycan and other cell wall polysaccharide components, such as lipopolysaccharides, enterobacterial common antigen, capsule polysaccharides and teichoic acids. In the cell wall synthetic pathway, UPP is needed for the synthesis and transport of hydrophilic GlcNAc-MurNAc-pentapeptides across the hydrophobic environment of the cytoplasmic membrane to the externally located sites of polymerization) [Inokoshi 2013]
Names used in Penicillium brasilianum: undecaprenyl pyrophosphate synthase [Inokoshi 2013]; UPP synthase [Inokoshi 2013]

Protein in Streptococcus pneumoniae R6: studied in [Apfel 1999]
Variants in Streptococcus pneumoniae R6: four uppS deletion mutants of Streptococcus pneumoniae R6 pKO1-4 [Apfel 1999]
Molecular weight in Streptococcus pneumoniae R6: 30000 Da (His-tag fusion protein) [Apfel 1999]
Purification in Streptococcus pneumoniae R6: gel chromatography [Apfel 1999]
Names used in Streptococcus pneumoniae R6: di-trans,poly-cis-decaprenylcistransferase [Apfel 1999]; undecaprenyl pyrophosphate synthetase [Apfel 1999]; UPP synthetase [Apfel 1999]

Protein in Streptomyces sp. CNH189: mcl22 (M4T4U9) [Gao 2018]
Natural substrates and products in Streptomyces sp. CNH189: (2E,6E)-farnesyl diphosphate + 8 isopentenyl diphosphate -> 8 diphosphate + ditrans,octacis-undecaprenyl diphosphate [Gao 2018]
Metals and ions in Streptomyces sp. CNH189: Mg2+ (contains Mg2+) [Gao 2018]
Crystal structure in Streptomyces sp. CNH189: apoenzyme and enzyme bound to dimethylallyl diphosphate, geranyl diphosphate and dimethylallyl diphosphate plus S-thiologeranyl diphosphate [Gao 2018]
Names used in Streptomyces sp. CNH189: isosesquilavandulyl diphosphate synthase [Gao 2018]; Mcl22 [Gao 2018]; UPPs [Gao 2018]

Protein in Haemophilus influenzae: uppS (P44938) [Apfel 1999]
Molecular weight in Haemophilus influenzae: 29000 Da (His-tag fusion protein) [Apfel 1999]
Purification in Haemophilus influenzae: gel chromatography [Apfel 1999]
Names used in Haemophilus influenzae: di-trans,poly-cis-decaprenylcistransferase [Apfel 1999]; undecaprenyl pyrophosphate synthetase [Apfel 1999]; UPP synthetase [Apfel 1999]

Protein in Escherichia coli K12: ispU (P60472) (BW25113; ispU (P60472): BW 25113) [Czarny 2016]; ispU (P60472) [Jukic 2016, Grabinska 2016]
Natural substrates and products in Escherichia coli K12: (2E,6E)-farnesyl diphosphate + 8 isopentenyl diphosphate -> 8 diphosphate + ditrans,octacis-undecaprenyl diphosphate [Czarny 2016]; (2E,6E)-farnesyl diphosphate + 8 isopentenyl diphosphate -> 8 diphosphate + ditrans,octacis-undecaprenyl diphosphate (the enzyme is responsible for the biogenesis of undecaprenyl phosphate, an indispensable glycosyl carrier lipid in bacterial cell wall biosynthesis) [Grabinska 2016]
Substrates and products in Escherichia coli K12: (2E,6E)-farnesyl diphosphate + 8 isopentenyl diphosphate -> 8 diphosphate + ditrans,octacis-undecaprenyl diphosphate (the enzyme catalyzes the synthesis of the C55 lipid undecaprenyl diphosphate through eight consecutive condensations of isopentenyl pyrophosphate) [Czarny 2016]; (2E,6E)-farnesyl diphosphate + 8 isopentenyl diphosphate -> 8 diphosphate + ditrans,octacis-undecaprenyl diphosphate [Grabinska 2016]

Protein in Bacteroides fragilis ATCC 25285: uppS (Q5LI17) [Dodbele 2014]
Natural substrates and products in Bacteroides fragilis ATCC 25285: (2E,6E)-farnesyl diphosphate + 8 isopentenyl diphosphate -> 8 diphosphate + ditrans,octacis-undecaprenyl diphosphate [Dodbele 2014]
Substrates and products in Bacteroides fragilis ATCC 25285: 2-amideanilinogeranyl diphosphate + isopentenyl diphosphate -> ? (lower activity, the fluorescent substrate analogue undergoes a 1.2fold increase in fluorescence upon isoprenoid chain elongation, and this increase in fluorescence can be utilized to monitor the activity and inhibition of UPPS in 96-well plate assays; product: ESI-MS analysis suggests that these major product peaks correspond to six to nine Z-configuration isoprenes incorporated by the UPPS protein) [Dodbele 2014]; 2-nitrileanilinogeranyl diphosphate + 9 isopentenyl diphosphate -> 9 diphosphate + 2-nitrileanilinobactoprenyl diphosphate (the fluorescent substrate analogue undergoes a 2.5fold increase in fluorescence upon isoprenoid chain elongation, and this increase in fluorescence can be utilized to monitor the activity and inhibition of UPPS in 96-well plate assays) [Dodbele 2014]; development of assay methods for UPPS, the difference in substrate utilization between forms of UPPS from different species has major implications for UPPS inhibitor development, assay construction, and the development of polysaccharide biosynthesis probes. 2-Nitrileanilinogeranyl diphosphate (2CNA-GPP) is a general and effective continuous probe for UPPS activity [Dodbele 2014]

Protein in Bacillus subtilis 168: gene uppS [Inaoka 2012]; uppS (O31751) [Czarny 2016]
Natural substrates and products in Bacillus subtilis 168: (2E,6E)-farnesyl diphosphate + 8 isopentenyl diphosphate -> 8 diphosphate + ditrans,octacis-undecaprenyl diphosphate [Czarny 2016]
Substrates and products in Bacillus subtilis 168: (2E,6E)-farnesyl diphosphate + 8 isopentenyl diphosphate -> 8 diphosphate + ditrans,octacis-undecaprenyl diphosphate (the enzyme catalyzes the synthesis of the C55 lipid undecaprenyl diphosphate through eight consecutive condensations of isopentenyl pyrophosphate) [Czarny 2016]

Protein in Escherichia coli DH5alpha: ispU (P60472) [Dodbele 2014]
Natural substrates and products in Escherichia coli DH5alpha: (2E,6E)-farnesyl diphosphate + 8 isopentenyl diphosphate -> 8 diphosphate + ditrans,octacis-undecaprenyl diphosphate [Dodbele 2014]
Substrates and products in Escherichia coli DH5alpha: 2-nitrileanilinogeranyl diphosphate + 9 isopentenyl diphosphate -> 9 diphosphate + 2-nitrileanilinobactoprenyl diphosphate (the fluorescent substrate analogue undergoes a 2.5fold increase in fluorescence upon isoprenoid chain elongation, and this increase in fluorescence can be utilized to monitor the activity and inhibition of UPPS in 96-well plate assays) [Dodbele 2014]; development of assay methods for UPPS, the difference in substrate utilization between forms of UPPS from different species has major implications for UPPS inhibitor development, assay construction, and the development of polysaccharide biosynthesis probes. 2-Nitrileanilinogeranyl diphosphate (2CNA-GPP) is a general and effective continuous probe for UPPS activity. No activity with 2-amideanilinogeranyl diphosphate due to competition with diphosphate [Dodbele 2014]

Protein in Vibrio vulnificus MO6-24/O: A0A087IPJ7 [Dodbele 2014]
Natural substrates and products in Vibrio vulnificus MO6-24/O: (2E,6E)-farnesyl diphosphate + 8 isopentenyl diphosphate -> 8 diphosphate + ditrans,octacis-undecaprenyl diphosphate [Dodbele 2014]
Substrates and products in Vibrio vulnificus MO6-24/O: 2-nitrileanilinogeranyl diphosphate + 9 isopentenyl diphosphate -> 9 diphosphate + 2-nitrileanilinobactoprenyl diphosphate (the fluorescent substrate analogue undergoes a 2.5fold increase in fluorescence upon isoprenoid chain elongation, and this increase in fluorescence can be utilized to monitor the activity and inhibition of UPPS in 96-well plate assays) [Dodbele 2014]; development of assay methods for UPPS, the difference in substrate utilization between forms of UPPS from different species has major implications for UPPS inhibitor development, assay construction, and the development of polysaccharide biosynthesis probes. 2-Nitrileanilinogeranyl diphosphate (2CNA-GPP) is a general and effective continuous probe for UPPS activity. No activity with 2-amideanilinogeranyl diphosphate due to competition with diphosphate [Dodbele 2014]

Protein in Staphylococcus aureus MRSA252: uppS (Q6GHH5) (strains ATCC6538p (MSSA) and K24 (MRSA)) [Inokoshi 2016]
Natural substrates and products in Staphylococcus aureus MRSA252: (2E,6E)-farnesyl diphosphate + 8 isopentenyl diphosphate -> 8 diphosphate + ditrans,octacis-undecaprenyl diphosphate [Inokoshi 2016]; the precursor for C55-P, undecaprenyl diphosphate (UPP), is synthesized by the addition of eight C5 isopentenyl units (cis[Z]-configuration) onto C15-PP (all-trans [E])-farnesyl diphosphate (FPP) catalyzed by UPP synthase [Inokoshi 2016]

Protein in Staphylococcus aureus USA300: A0A0H2XGF2 (gene uppsS) [Farha 2015]; A0A0H2XGF2 [Czarny 2016]
Natural substrates and products in Staphylococcus aureus USA300: (2E,6E)-farnesyl diphosphate + 8 isopentenyl diphosphate -> 8 diphosphate + ditrans,octacis-undecaprenyl diphosphate [Farha 2015, Czarny 2016]

Protein in Staphylococcus aureus Newman: studied in [Czarny 2016]
Natural substrates and products in Staphylococcus aureus Newman: (2E,6E)-farnesyl diphosphate + 8 isopentenyl diphosphate -> 8 diphosphate + ditrans,octacis-undecaprenyl diphosphate [Czarny 2016]
Substrates and products in Staphylococcus aureus Newman: (2E,6E)-farnesyl diphosphate + 8 isopentenyl diphosphate -> 8 diphosphate + ditrans,octacis-undecaprenyl diphosphate (the enzyme catalyzes the synthesis of the C55 lipid undecaprenyl diphosphate through eight consecutive condensations of isopentenyl pyrophosphate) [Czarny 2016]

Protein in Salmonella newington: studied in [Allen 1985]
Substrates and products in Salmonella newington: isopentenyl diphosphate + farnesyl diphosphate -> C55-polyprenyl diphosphate + C50-polyprenyl diphosphate + diphosphate [Allen 1985]

Protein in Escherichia coli MC1061: ispU (P60472) (gene uppsS) [Farha 2015]
Natural substrates and products in Escherichia coli MC1061: (2E,6E)-farnesyl diphosphate + 8 isopentenyl diphosphate -> 8 diphosphate + ditrans,octacis-undecaprenyl diphosphate [Farha 2015]

Protein in Staphylococcus aureus RN4220: studied in [Concha 2016]
Natural substrates and products in Staphylococcus aureus RN4220: (2E,6E)-farnesyl diphosphate + 8 isopentenyl diphosphate -> 8 diphosphate + ditrans,octacis-undecaprenyl diphosphate [Concha 2016]

Protein in Penicillium brasilianum FKI-3368: studied in [Inokoshi 2013]

Protein in Bacillus subtilis W168: gene uppS1 containing a single-point mutation in the ribosome-binding site of the uppS gene, mutant strain HB13564 [Lee 2013]

Protein in Acinetobacter baumannii BM4454: uppS (V5VCK8) [Thorpe 2020]

References:
[Allen 1985] Allen, C.M. Purification and characterization of undecaprenylpyrophosphate synthetase (1985), Methods Enzymol., 110, 281-299.
[Koyama 1988] Koyama, T.; Yoshida, I.; Ogura, K. Undecaprenyl diphosphate synthase from Micrococcus luteus B-P 26: essential factors for the enzymatic activity (1988), J. Biochem., 103, 867-871.
[Chang 2001] Chang, S.Y.; Tsai, P.C.; Tseng, C.S.; Liang, P.H. Refolding and characterization of a yeast dehydrodolichyl diphosphate synthase overexpressed in Escherichia coli (2001), Protein Expr. Purif., 23, 432-439.
[Fujikura 2000] Fujikura, K.; Zhang, Y.W.; Yoshizaki, H.; Nishino, T.; Koyama, T. Significance of Asn-77 and Trp-78 in the catalytic function of undecaprenyl diphosphate synthase of Micrococcus luteus B-P 26 (2000), J. Biochem., 128, 917-922.
[Shimizu 1998] Shimizu, N.; Koyama, T.; Ogura, K. Molecular cloning, expression, and purification of undecaprenyl diphosphate synthase. No sequence similarity between E- and Z-prenyl diphosphate synthases (1998), J. Biol. Chem., 273, 19476-19481.
[Fujihashi 2001] Fujihashi, M.; Zhang, Y.W.; Higuchi, Y.; Li, X.Y.; Koyama, T.; Miki, K. Crystal structure of cis-prenyl chain elongating enzyme, undecaprenyl diphosphate synthase (2001), Proc. Natl. Acad. Sci. USA, 98, 4337-4342.
[Kharel 2001] Kharel, Y.; Zhang, Y.W.; Fujihashi, M.; Miki, K.; Koyama, T. Identification of significant residues for homoallylic substrate binding of Micrococcus luteus B-P 26 undecaprenyl diphosphate synthase (2001), J. Biol. Chem., 276, 28459-28464.
[Fujikura 2003] Fujikura, K.; Zhang, Y.W.; Fujihashi, M.; Miki, K.; Koyama, T. Mutational analysis of allylic substrate binding site of Micrococcus luteus B-P 26 undecaprenyl diphosphate synthase (2003), Biochemistry, 42, 4035-4041.
[Khare 2003] Khare, Y.; Zhang, Y.W.; Fujihashi, M.; Miki, K.; Koyama, T. Significance of highly conserved aromatic residues in Micrococcus luteus B-P 26 undecaprenyl diphosphate synthase (2003), J. Biochem., 134, 819-826.
[Takahashi 2006] Takahashi, S.; Koyama, T. Structure and function of cis-prenyl chain elongating enzymes (2006), Chem. Rec., 6, 194-205.
[Kharel 2006] Kharel, Y.; Takahashi, S.; Yamashita, S.; Koyama, T. Manipulation of prenyl chain length determination mechanism of cis-prenyltransferases (2006), FEBS J., 273, 647-657.
[Fujikura 2008] Fujikura, K.; Maki, Y.; Ohya, N.; Satoh, M.; Koyama, T. Kinetic studies of Micrococcus luteus B-P 26 undecaprenyl diphosphate synthase reaction using 3-desmethyl allylic substrate analogs (2008), Biosci. Biotechnol. Biochem., 72, 851-855.
[Fujihashi 1999] Fujihashi, M.; Shimizu, N.; Zhang, Y.W.; Koyama, T.; Miki, K. Crystallization and preliminary X-ray diffraction studies of undecaprenyl diphosphate synthase from Micrococcus luteus B-P 26 (1999), Acta Crystallogr. Sect. D, 55, 1606-1607.
[Apfel 1999] Apfel, C.M.; Takacs, B.; Fountoulakis, M.; Stieger, M.; Keck, W. Use of genomics to identify bacterial undecaprenyl pyrophosphate synthetase: cloning, expression, and characterization of the essential uppS gene (1999), J. Bacteriol., 181, 483-492.
[Teng 2012] Teng, K.; Liang, P. Structures, mechanisms and inhibitors of undecaprenyl diphosphate synthase: A cis-prenyltransferase for bacterial peptidoglycan biosynthesis (2012), Bioorg. Chem., 43, 51-57.
[Inokoshi 2013] Inokoshi, J.; Nakamura, Y.; Hongbin, Z.; Uchida, R.; Nonaka, K.; Masuma, R.; Tomoda, H. Spirohexalines, new inhibitors of bacterial undecaprenyl pyrophosphate synthase, produced by Penicillium brasilianum FKI-3368 (2013), J. Antibiot., 66, 37-41.
[Inaoka 2012] Inaoka, T.; Ochi, K. Undecaprenyl pyrophosphate involvement in susceptibility of Bacillus subtilis to rare earth elements (2012), J. Bacteriol., 194, 5632-5637.
[Lee 2013] Lee, Y.; Helmann, J. Reducing the level of undecaprenyl pyrophosphate synthase has complex effects on susceptibility to cell wall antibiotics (2013), Antimicrob. Agents Chemother., 57, 4267-4275.
[Dodbele 2014] Dodbele, S.; Martinez, C.D.; Troutman, J.M. Species differences in alternative substrate utilization by the antibacterial target undecaprenyl pyrophosphate synthase (2014), Biochemistry, 53, 5042-5050.
[Inokoshi 2016] Inokoshi, J.; Nakamura, Y.; Komada, S.; Komatsu, K.; Umeyama, H.; Tomoda, H. Inhibition of bacterial undecaprenyl pyrophosphate synthase by small fungal molecules (2016), J. Antibiot., 2016, 1-8.
[Farha 2015] Farha, M.A.; Czarny, T.L.; Myers, C.L.; Worrall, L.J.; French, S.; Conrady, D.G.; Wang, Y.; Oldfield, E.; Strynadka, N.C.; Brown, E.D. Antagonism screen for inhibitors of bacterial cell wall biogenesis uncovers an inhibitor of undecaprenyl diphosphate synthase (2015), Proc. Natl. Acad. Sci. USA, 112, 11048-11053.
[Czarny 2016] Czarny, T.L.; Brown, E.D. A small-molecule screening platform for the discovery of inhibitors of undecaprenyl diphosphate synthase (2016), ACS Infect. Dis., 2, 489-499 .
[Ko 2018] Ko, T.P.; Huang, C.H.; Lai, S.J.; Chen, Y. Structure of undecaprenyl pyrophosphate synthase from Acinetobacter baumannii (2018), Acta Crystallogr. Sect. F, 74, 765-769 .
[Thorpe 2020] Thorpe, J.H.; Wall, I.D.; Sinnamon, R.H.; Taylor, A.N.; Stavenger, R.A. Cocktailed fragment screening by X-ray crystallography of the antibacterial target undecaprenyl pyrophosphate synthase from Acinetobacter baumannii (2020), Acta Crystallogr. Sect. F, 76, 40-46 .
[Gao 2018] Gao, J.; Ko, T.P.; Chen, L.; Malwal, S.R.; Zhang, J.; Hu, X.; Qu, F.; Liu, W.; Huang, J.W.; Cheng, Y.S.; Chen, C.C.; Yang, Y.; Zhang, Y.; Oldfield, E.; Guo, R.T. Head-to-middle and head-to-tail cis-prenyl transferases Structure of isosesquilavandulyl diphosphate synthase (2018), Angew. Chem. Int. Ed. Engl., 57, 683-687 .
[Jukic 2016] Jukic, M.; Rozman, K.; Gobec, S. Recent advances in the development of undecaprenyl pyrophosphate synthase inhibitors as potential antibacterials (2016), Curr. Med. Chem., 23, 464-482 .
[Grabinska 2016] Grabinska, K.A.; Park, E.J.; Sessa, W.C. cis-Prenyltransferase new insights into protein glycosylation, rubber synthesis, and human diseases (2016), J. Biol. Chem., 291, 18582-18590 .
[Concha 2016] Concha, N.; Huang, J.; Bai, X.; Benowitz, A.; Brady, P.; Grady, L.C.; Kryn, L.H.; Holmes, D.; Ingraham, K.; Jin, Q.; Pothier Kaushansky, L.; McCloskey, L.; Messer, J.A.; OKeefe, H.; Patel, A.; Satz, A.L.; Sinnamon, R.H.; Schneck, J.; Skinner, S.R.; Summerfield, J.; Taylor, A.; Taylor, J.D.; Evindar, G.; S, S.t. Discovery and characterization of a class of pyrazole inhibitors of bacterial undecaprenyl pyrophosphate synthase (2016), J. Med. Chem., 59, 7299-7304 .